# CYP2A7
Organism: Homo sapiens
Identifier: P20853
Protein name: Cytochrome P450 2A7

Regulation collected from pathway and interaction resources:
E2F4 (Transcription factor E2F4) regulates transcription of CYP2A7 [HTRIdb; PMID 17531812]
Small molecules without a cited paper, each acts on CYP2A7: 667490 [CancerDrugsDB]

Intercellular roles and location: intracellular, receptor